Category: Mitotic spindle;Nucleoplasm
Organism: Homo sapiens
Source: HPA subcellular, additional location

Members (2):
- HYDIN, ZNF263